Reaction: 4-hydroxy-valeric acid [side 1] + Na(+) [side 1] = 4-hydroxy-valeric acid [side 2] + Na(+) [side 2]
Mass and charge balanced. Transport between compartments.
Compounds:
- 4-hydroxy-valeric acid (MNXM1091959; chebi:180192), C5H10O3, charge 0, SMILES CC(O)CCC(=O)O
- Na(+) (MNXM27; chebi:29101), Na, charge 1, SMILES [Na+]

The same reaction in each source database:
- BiGG: Sodium [cytosol] + 4 Hydroxypentanoate [cytosol] = Sodium [periplasm] + 4 Hydroxypentanoate [periplasm]

Names: 4 Hydroxypentanoate transport via Na symport

Source identifiers: BiGG 4HPTNtpp
MetaNetX MNXR154023
